# Transferred to 1.17.7.1
EC 1.17.4.3
Class: Oxidoreductases > Acting on CH or CH2 groups > With a disulfide as acceptor

Comment
  Transferred entry: 4-hydroxy-3-methylbut-2-en-1-yl diphosphate synthase. As ferredoxin and not protein-disulfide is now known to take part in the reaction, the enzyme has been transferred to EC 1.17.7.1, (E)-4-hydroxy-3-methylbut-2-enyl-diphosphate synthase.

History
  EC 1.17.4.3 created 2003, deleted 2009
